Organism: Escherichia coli K-12 MG1655
General function: transcription, DNA-templated

Gene Ontology
Function: DNA binding; identical protein binding; regulation of transcription, DNA-templated; sequence-specific DNA binding transcription factor activity; transcription, DNA-templated

Protein: Uncharacterized HTH-type transcriptional regulator YbiH (ybiH, b0796, UniProt P0ACU0)